12 reactions in ModelSEED biochemistry, ordered through shared intermediates.

1. L-glutamate:NAD+ oxidoreductase (deaminating) (rxn00182): H2O + NAD + L-Glutamate <=> NADH + NH3 + 2-Oxoglutarate + H+. EC 1.4.1.2, 1.4.1.3, 1.4.1.4; dG'0 8.2 +/- 1.5 kcal/mol (openTECR)
2. R08198 (rxn15726): NAD + (R)-2-Hydroxyglutarate <=> NADH + 2-Oxoglutarate + H+. EC 1.1.1.95, 1.1.99.2; dG'0 6.5 +/- 0.1 kcal/mol (openTECR)
3. (S)-3-Hydroxybutanoyl-CoA:NAD+ oxidoreductase (rxn01451): NAD + (S)-3-Hydroxybutyryl-CoA <=> NADH + H+ + Acetoacetyl-CoA. EC 1.1.1.211, 1.1.1.35; dG'0 2.1 +/- 1.7 kcal/mol (openTECR)
4. Acetyl-CoA:acetyl-CoA C-acetyltransferase (rxn00178): 2 Acetyl-CoA <=> CoA + Acetoacetyl-CoA. EC 2.3.1.9; dG'0 5.7 +/- 0.6 kcal/mol (openTECR)
5. (S)-3-Hydroxybutanoyl-CoA hydro-lyase (rxn02167): (S)-3-Hydroxybutyryl-CoA <=> H2O + Crotonyl-CoA. EC 4.2.1.-, 4.2.1.17, 4.2.1.55; dG'0 0.8 +/- 0.3 kcal/mol (openTECR)
6. Glutaconyl-1-CoA carboxy-lyase (rxn02169): H+ + Glutaconyl-1-CoA => CO2 + Crotonyl-CoA. EC 4.1.1.70, 7.2.4.e
7. R03937 (rxn02768): H2O + Glutaconyl-1-CoA <=> 2-Hydroxyglutaryl-CoA. EC 4.2.1.-, 4.2.1.167; dG'0 -0.6 +/- 0.4 kcal/mol (eQuilibrator)
8. (E)-Glutaconate CoA-transferase (rxn15438): Acetyl-CoA + (R)-2-Hydroxyglutarate <=> Acetate + 2-Hydroxyglutaryl-CoA. EC 2.8.3.12; dG'0 0.4 +/- 0.7 kcal/mol (eQuilibrator)
9. Acetate:CoA ligase (ADP-forming) (rxn00172): ATP + CoA + Acetate <=> ADP + Phosphate + Acetyl-CoA. EC 6.2.1.13; dG'0 0.7 +/- 0.5 kcal/mol (openTECR)
10. Butanoyl-CoA:acetate CoA-transferase (rxn00875): Acetate + Butyryl-CoA <=> Acetyl-CoA + Butyrate. EC 2.8.3.8; dG'0 1.5 +/- 1.5 kcal/mol (dGPredictor)
11. short-chain acyl-coenzyme A dehydrogenase (rxn19247): Butyryl-CoA + ETF-Oxidized <=> Crotonyl-CoA + ETF-Reduced. EC 1.3.8.1
12. unnamed reaction (rxn43338): CoA => 2 Acetyl-CoA

Name of this MetaCyc pathway: L-glutamate degradation V (via hydroxyglutarate)
Classes: Fermentation to Butanoate; L-glutamate Degradation; Fermentation to Acetate; Fermentation to Short-Chain Fatty Acids; ; Carboxylate Degradation; Proteinogenic Amino Acid Degradation; Amino Acid Degradation; Generation of Precursor Metabolite and Energy; Degradation/Utilization/Assimilation
Contains: acetate and ATP formation from acetyl-CoA II; L-glutamate degradation I